Pathway figure: Cdh23 regulating rod cell calcium ion transport (image created by Figdraw)
Paper: Zebrafish cdh23 Affects Rod Cell Phototransduction Through Regulating Ca2+ Transport and MAPK Signaling Pathway. Xiaoying Zheng, et al. Int J Mol Sci. 2025 May;26(10). PMC12111248, F9
Text mining of the figure suggests these Homo sapiens genes: CDH23, GNAT1, RHO, GUCA1B, GC

Caption: Schematic diagram of cdh23 regulating rod cell calcium ion transport (image created by Figdraw). (A) In WT rod photoreceptor cells, genes such as Rho, Rhol, Grk1, Grk7a, Gnat1, Pde6a, Pde6b, and Guca1b play essential roles in phototransduction. Additionally, Atp2b1b is responsible for transport of calcium ions (Ca2+). Rhodopsin is synthesized in endoplasmic reticulum of inner segment (IS) and transported to outer segment (OS) through vesicular transport from Golgi apparatus, with IS and OS being connected by connecting cilium. Purine metabolism generates sufficient ATP to properly position rhodopsin in outer segment. Upon light stimulation, rhodopsin undergoes conformational change, activating Gt transducin protein, which subsequently activates phosphodiesterase (PDE). PDE hydrolyzes cGMP, leading to decrease in its concentration, which causes closure of CNG channels. This reduces inward flow of Ca2+ and release of neurotransmitter glutamate, completing phototransduction process. (B) In cdh23−/− embryos, disrupted purine metabolism leads to insufficient ATP production, impairing vesicle transport from Golgi apparatus and movement of cilium. As a result, rhodopsin fails to localize properly to outer segment, preventing cGMP hydrolysis by PDE. Increased cGMP concentration activates CNG channels, causing continuous inward flux of Ca2+, which activates Ca2+-dependent MAPK signaling pathway and triggers apoptosis in rod photoreceptor cells
